Organism: Shewanella sp MR-7
Source: RegPrecise 3
Regulator type: Transcription factor
Size: 2 genes in 1 operons
Method: comparative genomics reconstruction; positions are relative to the first gene's start codon

Regulated operons:
- PF01654-PF02322. Site: ATCTGTTATAGCTAA-(9)-TTCTGTATCTGTTAT at -147 (score 9.1). Genes: PF01654 (Shewmr7_0964): Cytochrome d ubiquinol oxidase subunit I (EC 1.10.3.-); PF02322 (Shewmr7_0963): Cytochrome d ubiquinol oxidase subunit II (EC 1.10.3.-).

Regulon: YdcR regulon
Regulator family: GntR/MocR
Regulator locus tag: Shewmr7_0965
Regulog: YdcR - Shewanellaceae
